Category: Costello syndrome (disorder)
Organism: Homo sapiens
Source: DisGeNet, disease

Members (6):
1. BRAF, HRAS, KRAS, MAP2K1, MAP2K2, PTPN11